ARF4 (ADP-ribosylation factor 4)
Signalling relations curated in SPIKE. Organism: Homo sapiens.

Member of: ARF (family)
Interacts with: EGFR [PMID 12446727]